Subunit: DPH2
Organism: Homo sapiens

Complexes listed under this subunit:
2-(3-amino-3-carboxypropyl)histidine synthase complex: DPH2, DPH1 [ComplexPortal, hu.MAP, hu.MAP3; PMID 30877278, 14755292, 31463593]